Glycolysis in Xylella fastidiosa (strain Temecula1 / ATCC 700964)

Class: Carbohydrate degradation

Sub-pathway: D-glyceraldehyde 3-phosphate and glycerone phosphate from D-glucose
Step 2 of 4: Glucose-6-phosphate isomerase, gene pgi (PD_0190), UniProt Q87EV7, EC 5.3.1.9
  alpha-D-glucose 6-phosphate = beta-D-fructose 6-phosphate [RHEA:11816]
  Location: Cytoplasm
  Evidence for the pathway: by sequence model
Step 4 of 4: Probable fructose-bisphosphate aldolase class 1, gene PD_1845, UniProt Q87AI0, EC 4.1.2.13
  beta-D-fructose 1,6-bisphosphate = D-glyceraldehyde 3-phosphate + dihydroxyacetone phosphate [RHEA:14729]

Sub-pathway: D-glyceraldehyde 3-phosphate from glycerone phosphate
Step 1 of 1: Triosephosphate isomerase, gene tpiA (PD_0245), UniProt Q87EQ7, EC 5.3.1.1
  D-glyceraldehyde 3-phosphate = dihydroxyacetone phosphate [RHEA:18585]
  Location: Cytoplasm
  Evidence for the pathway: by sequence model

Sub-pathway: pyruvate from D-glyceraldehyde 3-phosphate
Step 2 of 5: Phosphoglycerate kinase, gene pgk (PD_1847), UniProt Q87AH8, EC 2.7.2.3
  (2R)-3-phosphoglycerate + ATP = (2R)-3-phospho-glyceroyl phosphate + ADP [RHEA:14801]
  Location: Cytoplasm
  Evidence for the pathway: by sequence model
Step 3 of 5: 2,3-bisphosphoglycerate-dependent phosphoglycerate mutase, gene gpmA (PD_0898), UniProt Q87CZ1, EC 5.4.2.11
  (2R)-2-phosphoglycerate = (2R)-3-phosphoglycerate [RHEA:15901]
  Evidence for the pathway: by sequence model
Step 4 of 5: Enolase, gene eno (PD_0543), UniProt Q87DY6, EC 4.2.1.11
  (2R)-2-phosphoglycerate = phosphoenolpyruvate + H2O [RHEA:10164]
  Cofactors: Mg(2+)
  Location: Cytoplasm. Secreted. Cell surface
  Function: Catalyzes the reversible conversion of 2-phosphoglycerate (2-PG) into phosphoenolpyruvate (PEP). It is essential for the degradation of carbohydrates via glycolysis.
  Evidence for the pathway: by sequence model
